Curated chemical-gene interactions, Comparative Toxicogenomics Database (part 4 of 7)
Organism: Rattus norvegicus

- [Atorvastatin co-treated with dapagliflozin] inhibits the reaction [[the compound co-treated with Dietary Fats] results in increased expression of SREBF1 protein] (PMID 32259528)
- Atorvastatin inhibits the reaction [the compound results in increased activity of SREBF1 protein] (PMID 19053045)
- bisphenol A promotes the reaction [the compound results in increased expression of SREBF1 mRNA] (PMID 31661889)
- dapagliflozin inhibits the reaction [[the compound co-treated with Dietary Fats] results in increased expression of SREBF1 protein] (PMID 32259528)
- [Fenofibrate co-treated with Resveratrol] inhibits the reaction [the compound results in increased expression of SREBF1 mRNA] (PMID 26973390)
- [the compound co-treated with bisphenol A] results in increased expression of SREBF1 protein (PMID 31661889)
- [the compound co-treated with Copper deficiency] results in increased expression of SREBF1 protein (PMID 25813056)
- [the compound co-treated with Dietary Fats] results in increased expression of SREBF1 protein (PMID 32259528)
- the compound promotes the reaction [bisphenol A results in increased expression of SREBF1 mRNA] (PMID 31661889)
- the compound results in increased expression of and results in increased activity of SREBF1 protein (PMID 19053045)
- gadolinium chloride inhibits the reaction [[the compound co-treated with Copper deficiency] results in increased expression of SREBF1 protein] (PMID 25813056)
- nuciferine inhibits the reaction [the compound results in increased expression of SREBF1 mRNA] (PMID 37186242)
- nuciferine inhibits the reaction [the compound results in increased expression of SREBF1 protein] (PMID 37186242)
- Resveratrol inhibits the reaction [the compound results in increased expression of SREBF1 mRNA] (PMID 26973390)
- Rosiglitazone inhibits the reaction [the compound results in increased expression of SREBF1 mRNA] (PMID 19196556)
- Tea inhibits the reaction [the compound results in increased expression of SREBF1 mRNA] (PMID 19193814)
- Quercetin inhibits the reaction [the compound results in decreased phosphorylation of STAT3 protein] (PMID 23533474)
- Quercetin inhibits the reaction [the compound results in increased phosphorylation of STAT3 protein] (PMID 22426011)
- Rutin inhibits the reaction [the compound results in increased phosphorylation of STAT3 protein] (PMID 22426011)
- [Dietary Fats co-treated with the compound] results in increased expression of STEAP4 mRNA (PMID 19632207)
- betanin inhibits the reaction [the compound results in increased expression of TGFB1 protein] (PMID 25559852)
- dapagliflozin inhibits the reaction [[Streptozocin co-treated with the compound] results in increased expression of and results in increased secretion of TGFB1 protein] (PMID 30551545)
- dapagliflozin promotes the reaction [Metformin inhibits the reaction [[Streptozocin co-treated with the compound] results in increased expression of and results in increased secretion of TGFB1 protein]] (PMID 30551545)
- [Fenofibrate co-treated with Resveratrol] inhibits the reaction [the compound results in increased expression of TGFB1 mRNA] (PMID 26973390)
- Fenofibrate inhibits the reaction [the compound results in increased expression of TGFB1 mRNA] (PMID 26973390)
- galangin inhibits the reaction [the compound results in increased expression of TGFB1 protein] (PMID 21708140)
- Genistein inhibits the reaction [the compound results in increased expression of TGFB1 protein] (PMID 21704028)
- Metformin inhibits the reaction [[Streptozocin co-treated with the compound] results in increased expression of and results in increased secretion of TGFB1 protein] (PMID 30551545)
- Resveratrol inhibits the reaction [the compound results in increased expression of TGFB1 mRNA] (PMID 26973390)
- [Streptozocin co-treated with the compound] results in increased expression of and results in increased secretion of TGFB1 protein (PMID 30551545)
- the compound inhibits the reaction [Streptozocin results in decreased expression of THRSP mRNA] (PMID 2177838)
- bisphenol A promotes the reaction [the compound results in increased expression of TLR4 protein] (PMID 31661889)
- the compound promotes the reaction [bisphenol A results in increased expression of TLR4 protein] (PMID 31661889)
- [gadolinium chloride co-treated with the compound co-treated with Copper deficiency] results in decreased expression of TLR4 mRNA (PMID 25813056)
- Acetates inhibits the reaction [[Streptozocin co-treated with the compound] results in increased expression of TNF protein] (PMID 34656705)
- Allopurinol inhibits the reaction [the compound results in increased expression of TNF protein] (PMID 22426011)
- bisphenol A diglycidyl ether inhibits the reaction [caryophyllene inhibits the reaction [[Dietary Fats co-treated with the compound] results in increased expression of TNF protein]] (PMID 30343038)
- bisphenol A promotes the reaction [the compound results in increased expression of TNF protein] (PMID 31661889)
- caffeic acid phenethyl ester inhibits the reaction [the compound results in increased expression of TNF protein] (PMID 24508943)
- caryophyllene inhibits the reaction [[Dietary Fats co-treated with the compound] results in increased expression of TNF protein] (PMID 30343038)
- Curcumin inhibits the reaction [the compound results in increased expression of TNF protein] (PMID 26713546)
- [dapagliflozin co-treated with Atorvastatin] inhibits the reaction [[Dietary Fats co-treated with the compound] results in increased expression of TNF protein] (PMID 34939712)
- dapagliflozin inhibits the reaction [[Dietary Fats co-treated with the compound] results in increased expression of TNF protein] (PMID 34939712)
- dapagliflozin inhibits the reaction [[Streptozocin co-treated with the compound] results in increased expression of and results in increased secretion of TNF protein] (PMID 30551545)
- dapagliflozin promotes the reaction [Metformin inhibits the reaction [[Streptozocin co-treated with the compound] results in increased expression of and results in increased secretion of TNF protein]] (PMID 30551545)
- [Dietary Fats co-treated with the compound] results in increased expression of TNF protein (PMID 30343038, 34939712)
- [Fenofibrate co-treated with Resveratrol] inhibits the reaction [the compound results in increased expression of and results in increased secretion of TNF protein] (PMID 26973390)
- Fenofibrate inhibits the reaction [the compound results in increased expression of and results in increased secretion of TNF protein] (PMID 26973390)
- the compound inhibits the reaction [lipopolysaccharide, E coli O55-B5 results in increased expression of TNF protein] (PMID 10090849)
- the compound promotes the reaction [bisphenol A results in increased expression of TNF protein] (PMID 31661889)
- the compound results in increased expression of and results in increased secretion of TNF protein (PMID 26973390)
- [gadolinium chloride co-treated with the compound co-treated with Copper deficiency] results in decreased expression of TNF mRNA (PMID 25813056)
- galangin inhibits the reaction [the compound results in increased expression of TNF mRNA] (PMID 21708140)
- galangin inhibits the reaction [the compound results in increased expression of TNF protein] (PMID 21708140)
- Genistein inhibits the reaction [the compound results in increased expression of TNF protein] (PMID 21704028)
- geraniol inhibits the reaction [the compound results in increased secretion of TNF protein] (PMID 25679220)
- iodopravadoline inhibits the reaction [caryophyllene inhibits the reaction [[Dietary Fats co-treated with the compound] results in increased expression of TNF protein]] (PMID 30343038)
- Metformin inhibits the reaction [the compound results in increased expression of TNF protein] (PMID 25108154)
- Metformin inhibits the reaction [[Streptozocin co-treated with the compound] results in increased expression of and results in increased secretion of TNF protein] (PMID 30551545)
- Ozone promotes the reaction [the compound results in increased expression of TNF mRNA] (PMID 23968387)
- [Particulate Matter co-treated with Ozone] promotes the reaction [the compound results in increased expression of TNF mRNA] (PMID 23968387)
- Particulate Matter promotes the reaction [the compound results in increased expression of TNF mRNA] (PMID 23968387)
- Pioglitazone inhibits the reaction [[Dietary Fats co-treated with the compound] results in increased expression of TNF protein] (PMID 30343038)
- Pioglitazone inhibits the reaction [the compound results in increased secretion of TNF protein] (PMID 25679220)
- Quercetin inhibits the reaction [the compound results in increased expression of TNF protein] (PMID 22426011)
- Resveratrol inhibits the reaction [the compound results in increased expression of and results in increased secretion of TNF protein] (PMID 26973390)
- Resveratrol inhibits the reaction [the compound results in increased expression of TNF protein] (PMID 25108154)
- Rutin inhibits the reaction [the compound results in increased expression of TNF protein] (PMID 22426011)
- [Streptozocin co-treated with the compound] results in increased expression of and results in increased secretion of TNF protein (PMID 30551545)
- [Streptozocin co-treated with the compound] results in increased expression of TNF protein (PMID 34656705)
- tributylhexadecylphosphonium bromide inhibits the reaction [the compound results in increased expression of TNF protein] (PMID 26358169)
- [the compound co-treated with bisphenol A] results in increased expression of TRAP1 protein (PMID 26930160)
- [the compound co-treated with bisphenol A] results in increased expression of TTR protein (PMID 26930160)
- Allopurinol inhibits the reaction [the compound results in increased expression of TXNIP protein] (PMID 24491314)
- Quercetin inhibits the reaction [the compound results in increased expression of TXNIP protein] (PMID 24491314)
- the compound promotes the reaction [[Ozone co-treated with Particulate Matter] results in decreased expression of UCP1 mRNA] (PMID 23968387)
- the compound promotes the reaction [Ozone results in decreased expression of UCP1 mRNA] (PMID 23968387)
- the compound promotes the reaction [Particulate Matter results in decreased expression of UCP1 mRNA] (PMID 23968387)
- bisphenol A diglycidyl ether inhibits the reaction [caryophyllene inhibits the reaction [[Dietary Fats co-treated with the compound] results in increased expression of VCAM1 protein]] (PMID 30343038)
- caryophyllene inhibits the reaction [[Dietary Fats co-treated with the compound] results in increased expression of VCAM1 protein] (PMID 30343038)
- [Dietary Fats co-treated with the compound] results in increased expression of VCAM1 protein (PMID 30343038)
- iodopravadoline inhibits the reaction [caryophyllene inhibits the reaction [[Dietary Fats co-treated with the compound] results in increased expression of VCAM1 protein]] (PMID 30343038)
- Pioglitazone inhibits the reaction [[Dietary Fats co-treated with the compound] results in increased expression of VCAM1 protein] (PMID 30343038)
- [the compound co-treated with bisphenol A] results in decreased expression of VCL protein (PMID 26930160)
- [bisphenol A co-treated with the compound] results in increased expression of VEGFA mRNA (PMID 27622962)
- [dapagliflozin co-treated with Atorvastatin] inhibits the reaction [[Dietary Fats co-treated with the compound] results in increased expression of VIM protein] (PMID 34939712)
- [Dietary Fats co-treated with the compound] results in increased expression of VIM protein (PMID 34939712)
- dapagliflozin inhibits the reaction [[Streptozocin co-treated with the compound] results in increased expression of VNN1 mRNA] (PMID 30551545)
- Metformin inhibits the reaction [[Streptozocin co-treated with the compound] results in increased expression of VNN1 mRNA] (PMID 30551545)
- [Streptozocin co-treated with the compound] results in increased expression of VNN1 mRNA (PMID 30551545)
- [dapagliflozin co-treated with Atorvastatin] inhibits the reaction [[Dietary Fats co-treated with the compound] results in decreased expression of WT1 protein] (PMID 34939712)
- [Dietary Fats co-treated with the compound] results in decreased expression of WT1 protein (PMID 34939712)
- Glutamine inhibits the reaction [the compound results in increased activity of XDH protein] (PMID 31233715)
- [the compound co-treated with bisphenol A] results in increased expression of YBX3 protein (PMID 26930160)

Effects on cell and tissue processes:
- the compound affects 4-hydroxyproline biosynthetic process, in Kidney (PMID 21704028)
- Genistein inhibits the reaction [the compound affects 4-hydroxyproline biosynthetic process], in Kidney (PMID 21704028)
- [[the compound co-treated with Streptozocin] results in increased negative regulation of phosphatase activity] which results in decreased 5'-nucleotidase activity, in Testis (PMID 33823243)
- Metformin inhibits the reaction [[[the compound co-treated with Streptozocin] results in increased negative regulation of phosphatase activity] which results in decreased 5'-nucleotidase activity], in Testis (PMID 33823243)
- vanillin inhibits the reaction [[[the compound co-treated with Streptozocin] results in increased negative regulation of phosphatase activity] which results in decreased 5'-nucleotidase activity], in Testis (PMID 33823243)
- Allopurinol inhibits the reaction [the compound results in decreased activation of protein kinase B activity], in Hypothalamus (PMID 24491314)
- the compound results in decreased activation of protein kinase B activity, in Hypothalamus (PMID 24491314)
- Quercetin inhibits the reaction [the compound results in decreased activation of protein kinase B activity], in Hypothalamus (PMID 24491314)
- [the compound results in increased activity of ADA protein] which results in increased adenosine catabolic process, in Kidney (PMID 31233715)
- [[the compound results in increased activity of ADA protein] which results in increased adenosine catabolic process] which results in decreased abundance of Adenosine, in Kidney (PMID 31233715)
- Glutamine inhibits the reaction [[the compound results in increased activity of ADA protein] which results in increased adenosine catabolic process], in Kidney (PMID 31233715)
- Glutamine inhibits the reaction [[[the compound results in increased activity of ADA protein] which results in increased adenosine catabolic process] which results in decreased abundance of Adenosine], in Kidney (PMID 31233715)
- [bisphenol A co-treated with the compound] affects adult feeding behavior (PMID 31661889)
- the compound affects adult feeding behavior (PMID 31661889)
- [[the compound co-treated with Streptozocin] results in increased positive regulation of hydrolase activity] which results in increased amylase activity, in Testis (PMID 33823243)
- Metformin inhibits the reaction [[[the compound co-treated with Streptozocin] results in increased positive regulation of hydrolase activity] which results in increased amylase activity], in Testis (PMID 33823243)
- vanillin inhibits the reaction [[[the compound co-treated with Streptozocin] results in increased positive regulation of hydrolase activity] which results in increased amylase activity], in Testis (PMID 33823243)
- the compound results in increased apoptotic process, in Kidney (PMID 26358169)
- the compound results in increased apoptotic process, in Kidney Tubules, Epithelial Cells, Cell Line (PMID 29430716)
- imoxin inhibits the reaction [the compound results in increased apoptotic process], in Kidney Tubules, Epithelial Cells, Cell Line (PMID 29430716)
- tributylhexadecylphosphonium bromide inhibits the reaction [the compound results in increased apoptotic process], in Kidney (PMID 26358169)
- [Trifluoperazine co-treated with the compound] results in decreased apoptotic process, in Hepatocytes, Cells, Cultured (PMID 14680689)
- Allopurinol inhibits the reaction [the compound results in decreased carnitine biosynthetic process], in Serum (PMID 22426011)
- Allopurinol inhibits the reaction [the compound results in decreased carnitine biosynthetic process], in Kidney (PMID 22426011)
- the compound results in decreased carnitine biosynthetic process, in Kidney (PMID 22426011)
- the compound results in decreased carnitine biosynthetic process, in Serum (PMID 22426011)
- Quercetin inhibits the reaction [the compound results in decreased carnitine biosynthetic process], in Kidney (PMID 22426011)
- Quercetin inhibits the reaction [the compound results in decreased carnitine biosynthetic process], in Serum (PMID 22426011)
- Rutin inhibits the reaction [the compound results in decreased carnitine biosynthetic process], in Serum (PMID 22426011)
- Rutin inhibits the reaction [the compound results in decreased carnitine biosynthetic process], in Kidney (PMID 22426011)
- the compound results in increased cell population proliferation, in Pancreas, Insulin-Secreting Cells, Cell Line (PMID 23533474)
- Quercetin inhibits the reaction [the compound results in increased cell population proliferation], in Pancreas, Insulin-Secreting Cells, Cell Line (PMID 23533474)
- Ascorbic Acid inhibits the reaction [the compound results in decreased cell redox homeostasis], in Intestines (PMID 31005848)
- the compound results in decreased cell redox homeostasis, in Liver (PMID 25679220)
- the compound results in decreased cell redox homeostasis, in Intestines (PMID 31005848)
- [the compound results in decreased cell redox homeostasis] which results in decreased abundance of Sulfhydryl Compounds, in Liver (PMID 25679220)
- geraniol inhibits the reaction [the compound results in decreased cell redox homeostasis], in Liver (PMID 25679220)
- geraniol inhibits the reaction [the compound results in decreased cell redox homeostasis], in Intestines (PMID 31005848)
- geraniol inhibits the reaction [[the compound results in decreased cell redox homeostasis] which results in decreased abundance of Sulfhydryl Compounds], in Liver (PMID 25679220)
- Pioglitazone inhibits the reaction [the compound results in decreased cell redox homeostasis], in Liver (PMID 25679220)
- Pioglitazone inhibits the reaction [[the compound results in decreased cell redox homeostasis] which results in decreased abundance of Sulfhydryl Compounds], in Liver (PMID 25679220)
- Clomipramine inhibits the reaction [the compound results in increased cellular respiration], in Liver (PMID 37217012)
- the compound results in increased cellular respiration, in Liver (PMID 37217012)
- Allopurinol inhibits the reaction [the compound results in increased cholesterol biosynthetic process], in Serum (PMID 19605544, 22426011)
- bisphenol A diglycidyl ether inhibits the reaction [caryophyllene inhibits the reaction [[Dietary Fats co-treated with the compound] results in increased cholesterol biosynthetic process]], in Serum (PMID 30343038)
- bisphenol A diglycidyl ether inhibits the reaction [chrysin inhibits the reaction [the compound results in increased cholesterol biosynthetic process]], in Serum (PMID 25169908)
- caryophyllene inhibits the reaction [[Dietary Fats co-treated with the compound] results in increased cholesterol biosynthetic process], in Serum (PMID 30343038)
- chrysin inhibits the reaction [the compound results in increased cholesterol biosynthetic process], in Serum (PMID 25169908)
- [Dietary Fats co-treated with the compound] results in increased cholesterol biosynthetic process, in Serum (PMID 30343038)
- the compound results in increased cholesterol biosynthetic process, in Serum (PMID 19605544, 22426011, 25169908)
- iodopravadoline inhibits the reaction [caryophyllene inhibits the reaction [[Dietary Fats co-treated with the compound] results in increased cholesterol biosynthetic process]], in Serum (PMID 30343038)
- Luteolin inhibits the reaction [the compound results in increased cholesterol biosynthetic process], in Serum (PMID 25169908)
- Pioglitazone inhibits the reaction [[Dietary Fats co-treated with the compound] results in increased cholesterol biosynthetic process], in Serum (PMID 30343038)
- Quercetin inhibits the reaction [the compound results in increased cholesterol biosynthetic process], in Serum (PMID 19605544)
- Rutin affects the reaction [the compound results in increased cholesterol biosynthetic process], in Serum (PMID 22426011)
- Rutin inhibits the reaction [the compound results in increased cholesterol biosynthetic process], in Serum (PMID 19605544)
- Carnitine inhibits the reaction [[Dietary Fats co-treated with the compound] results in decreased cholesterol homeostasis], in Blood (PMID 30256492)
- Carnitine inhibits the reaction [[[Dietary Fats co-treated with the compound] results in decreased cholesterol homeostasis] which results in decreased abundance of Cholesterol, HDL], in Blood (PMID 30256492)
- Carnitine inhibits the reaction [[[Dietary Fats co-treated with the compound] results in decreased cholesterol homeostasis] which results in increased abundance of Cholesterol], in Blood (PMID 30256492)
- Carnitine inhibits the reaction [[[Dietary Fats co-treated with the compound] results in decreased cholesterol homeostasis] which results in increased abundance of Cholesterol, LDL], in Blood (PMID 30256492)
- [Dietary Fats co-treated with the compound] results in decreased cholesterol homeostasis, in Blood (PMID 30256492)
- [[Dietary Fats co-treated with the compound] results in decreased cholesterol homeostasis] which results in decreased abundance of Cholesterol, HDL, in Blood (PMID 30256492)
- [[Dietary Fats co-treated with the compound] results in decreased cholesterol homeostasis] which results in increased abundance of Cholesterol, in Blood (PMID 30256492)
- [[Dietary Fats co-treated with the compound] results in decreased cholesterol homeostasis] which results in increased abundance of Cholesterol, LDL, in Blood (PMID 30256492)
- Fatty Acids, Omega-3 inhibits the reaction [[Dietary Fats co-treated with the compound] results in decreased cholesterol homeostasis], in Blood (PMID 30256492)
- Fatty Acids, Omega-3 inhibits the reaction [[[Dietary Fats co-treated with the compound] results in decreased cholesterol homeostasis] which results in decreased abundance of Cholesterol, HDL], in Blood (PMID 30256492)
- Fatty Acids, Omega-3 inhibits the reaction [[[Dietary Fats co-treated with the compound] results in decreased cholesterol homeostasis] which results in increased abundance of Cholesterol], in Blood (PMID 30256492)
- Fatty Acids, Omega-3 inhibits the reaction [[[Dietary Fats co-treated with the compound] results in decreased cholesterol homeostasis] which results in increased abundance of Cholesterol, LDL], in Blood (PMID 30256492)
- the compound results in decreased cholesterol homeostasis, in Serum (PMID 25679220)
- the compound results in decreased cholesterol homeostasis, in Kidney (PMID 31233715)
- [the compound results in decreased cholesterol homeostasis] which results in decreased abundance of Cholesterol, HDL, in Serum (PMID 25679220)
- [the compound results in decreased cholesterol homeostasis] which results in increased abundance of Cholesterol, in Serum (PMID 25679220)
- [the compound results in decreased cholesterol homeostasis] which results in increased abundance of Cholesterol, in Kidney (PMID 31233715)
- geraniol inhibits the reaction [the compound results in decreased cholesterol homeostasis], in Serum (PMID 25679220)
- geraniol inhibits the reaction [[the compound results in decreased cholesterol homeostasis] which results in decreased abundance of Cholesterol, HDL], in Serum (PMID 25679220)
- geraniol inhibits the reaction [[the compound results in decreased cholesterol homeostasis] which results in increased abundance of Cholesterol], in Serum (PMID 25679220)
- Glutamine inhibits the reaction [the compound results in decreased cholesterol homeostasis], in Kidney (PMID 31233715)
- Glutamine inhibits the reaction [[the compound results in decreased cholesterol homeostasis] which results in increased abundance of Cholesterol], in Kidney (PMID 31233715)
- Metformin inhibits the reaction [[Dietary Fats co-treated with the compound] results in decreased cholesterol homeostasis], in Blood (PMID 30256492)
- Metformin inhibits the reaction [[[Dietary Fats co-treated with the compound] results in decreased cholesterol homeostasis] which results in decreased abundance of Cholesterol, HDL], in Blood (PMID 30256492)
- Metformin inhibits the reaction [[[Dietary Fats co-treated with the compound] results in decreased cholesterol homeostasis] which results in increased abundance of Cholesterol], in Blood (PMID 30256492)
- Metformin inhibits the reaction [[[Dietary Fats co-treated with the compound] results in decreased cholesterol homeostasis] which results in increased abundance of Cholesterol, LDL], in Blood (PMID 30256492)
- Pioglitazone inhibits the reaction [the compound results in decreased cholesterol homeostasis], in Serum (PMID 25679220)
- Pioglitazone inhibits the reaction [[the compound results in decreased cholesterol homeostasis] which results in decreased abundance of Cholesterol, HDL], in Serum (PMID 25679220)
- Pioglitazone inhibits the reaction [[the compound results in decreased cholesterol homeostasis] which results in increased abundance of Cholesterol], in Serum (PMID 25679220)
- Acetates inhibits the reaction [[[Streptozocin co-treated with the compound] affects cholesterol metabolic process] which results in increased abundance of Cholesterol], in Plasma (PMID 34656705)
- Acetates inhibits the reaction [[[Streptozocin co-treated with the compound] affects cholesterol metabolic process] which results in increased abundance of Cholesterol], in Hypothalamus (PMID 34656705)
- Acetates inhibits the reaction [[[Streptozocin co-treated with the compound] affects cholesterol metabolic process] which results in increased abundance of Cholesterol], in Ovary (PMID 34656705)
- Atorvastatin inhibits the reaction [[[the compound co-treated with Dietary Fats] affects cholesterol metabolic process] which results in increased abundance of Cholesterol], in Plasma (PMID 32259528)
- Atorvastatin inhibits the reaction [[[the compound co-treated with Dietary Fats] affects cholesterol metabolic process] which results in increased abundance of Cholesterol], in Liver (PMID 32259528)
- bisphenol A promotes the reaction [[the compound affects cholesterol metabolic process] which results in decreased abundance of Cholesterol, HDL], in Serum (PMID 31661889)
- bisphenol A promotes the reaction [[the compound affects cholesterol metabolic process] which results in increased abundance of Cholesterol], in Serum (PMID 31661889)
- [dapagliflozin co-treated with Atorvastatin] inhibits the reaction [[[Dietary Fats co-treated with the compound] affects cholesterol metabolic process] which results in increased abundance of Cholesterol], in Plasma (PMID 34939712)
- [dapagliflozin co-treated with Atorvastatin] inhibits the reaction [[[the compound co-treated with Dietary Fats] affects cholesterol metabolic process] which results in increased abundance of Cholesterol], in Plasma (PMID 32259528)
- [dapagliflozin co-treated with Atorvastatin] inhibits the reaction [[[the compound co-treated with Dietary Fats] affects cholesterol metabolic process] which results in increased abundance of Cholesterol], in Liver (PMID 32259528)
- dapagliflozin inhibits the reaction [[[Dietary Fats co-treated with the compound] affects cholesterol metabolic process] which results in increased abundance of Cholesterol], in Plasma (PMID 34939712)
- dapagliflozin inhibits the reaction [[[the compound co-treated with Dietary Fats] affects cholesterol metabolic process] which results in increased abundance of Cholesterol], in Plasma (PMID 32259528)
- [Dietary Fats co-treated with the compound] affects cholesterol metabolic process, in Plasma (PMID 34939712)
- [[Dietary Fats co-treated with the compound] affects cholesterol metabolic process] which results in increased abundance of Cholesterol, in Plasma (PMID 34939712)
- the compound affects cholesterol metabolic process, in Serum (PMID 31661889, 33118400)
- [the compound affects cholesterol metabolic process] which results in decreased abundance of Cholesterol, HDL, in Serum (PMID 31661889, 33118400)
- [the compound affects cholesterol metabolic process] which results in increased abundance of Cholesterol, in Serum (PMID 31661889)
- [the compound affects cholesterol metabolic process] which results in increased abundance of Cholesterol, LDL, in Serum (PMID 31661889, 33118400)
- [the compound co-treated with bisphenol A] affects cholesterol metabolic process, in Serum (PMID 31661889)
- [[the compound co-treated with bisphenol A] affects cholesterol metabolic process] which results in increased abundance of Cholesterol, LDL, in Serum (PMID 31661889)
- [the compound co-treated with Dietary Fats] affects cholesterol metabolic process, in Plasma (PMID 32259528)
- [the compound co-treated with Dietary Fats] affects cholesterol metabolic process, in Liver (PMID 32259528)
- [[the compound co-treated with Dietary Fats] affects cholesterol metabolic process] which results in increased abundance of Cholesterol, in Plasma (PMID 32259528)
- [[the compound co-treated with Dietary Fats] affects cholesterol metabolic process] which results in increased abundance of Cholesterol, in Liver (PMID 32259528)
- the compound promotes the reaction [[bisphenol A affects cholesterol metabolic process] which results in decreased abundance of Cholesterol, HDL], in Serum (PMID 31661889)
- the compound promotes the reaction [[bisphenol A affects cholesterol metabolic process] which results in increased abundance of Cholesterol], in Serum (PMID 31661889)

Compound: Fructose (MeSH D005632)
